MNXR107236: CDP-choline:sphingosine cholinephosphotransferase

Reaction: CDP-choline (MNXM1103046) + sphing-4-enine (MNXM1364421) = CMP (MNXM1103302) + sphing-4-enine-phosphocholine (MNXM1104253) + H(+) (MNXM1)
Mass and charge balanced.
EC numbers: 2.7.8.10 (sphingosine cholinephosphotransferase)

The same reaction in each source database:
- KEGG R01929 (CDP-choline:sphingosine cholinephosphotransferase): CDP-choline + Sphingosine <=> CMP + Sphingosyl-phosphocholine
- MetaCyc 2.7.8.10-RXN: CDP-choline + sphingosine => sphingosylphosphorylcholine + CMP + H+
- Rhea 21224: CDP-choline + sphing-4-enine = sphing-4-enine-phosphocholine + CMP + H(+)
- ModelSEED rxn01414 (CDP-choline:sphingosine cholinephosphotransferase; CDP-choline-sphingosine cholinephosphotransferase; CDPcholine:sphingosine cholinephosphotransferase; R01929; cytidine diphosphocholine-sphingosine cholinephosphotransferase; phosphorylcholine-sphingosine transferase; sphingosine choline phosphotransferase; sphingosine cholinephosphotransferase): CDPcholine + Sphingoid = CMP + H+ + Sphingosyl-phosphocholine
